Relations of Homo sapiens CBX1 in Comparative Toxicogenomics Database, through Pathway Commons
Pathway Commons computed the links between genes from records about chemicals. Many just mean that two genes share a chemical or a treatment in the cited papers.

CBX1 has its expression controlled by FGF2 [PMID 37664457]; INS [PMID 28628672]; NAT10 [PMID 35877022]; NOG [PMID 27188386].
CBX1 is affected by (+)-catechin [PMID 24763279]; 17beta-estradiol [PMID 15757668, 16514628]; 2,3,7,8-tetrachlorodibenzodioxine [PMID 19684285]; 2-methylcholine [PMID 21179406]; 3-isobutyl-1-methyl-7H-xanthine [PMID 28628672]; 4,4'-sulfonyldiphenol [PMID 28628672, 31601247]; Aflatoxin B2 alpha [PMID 30157460]; CGP 52608 [PMID 28238834]; CH-223191 [PMID 28655636]; Delta(9)-tetrahydrocannabinol [PMID 18163980]; FR900359 [PMID 37730182]; N(alpha)-methyl-L-tryptophan [PMID 31054353]; afimoxifene [PMID 16514628]; aflatoxin B1 [PMID 30157460]; all-trans-retinoic acid [PMID 16569592, 33167477]; benzo[a]pyrene [PMID 30157460]; bisphenol A [PMID 30903817]; bisphenol F [PMID 28628672]; caffeine [PMID 35688186]; cycloheximide [PMID 19684285]; dexamethasone [PMID 28628672]; dorsomorphin [PMID 27188386]; doxorubicin [PMID 29803840]; fulvestrant [PMID 16514628, 31601247]; indometacin [PMID 28628672].
CBX1 is affected by phenylmercury acetate [PMID 26272509, 27188386]; raloxifene hydrochloride [PMID 16514628]; silicon dioxide [PMID 25895662]; sunitinib [PMID 31533062]; temozolomide [PMID 31758290]; troglitazone [PMID 19140230].
CBX1 is in a complex with RORA.